# TREX complex
KEGG module M00406
Type: Structural complex
This entry has been withdrawn from the current release.

Required orthologs, block by block
1. complex of THO complex subunit 1 (THOC1, K12878) + THO complex subunit 2 (THOC2, K12879) + THO complex subunit 5 (THOC5, K13174) + THO complex subunit 6 (THOC6, K13175) + THO complex subunit 7 (THOC7, K13176) + THO complex subunit 3 (THOC3, K12880) + THO complex subunit 4 (THOC4, ALYREF, K12881) + ATP-dependent RNA helicase UAP56/SUB2 (DDX39B, UAP56, K12812) Genes: human THOC1, THOC2, THOC5, THOC6, THOC7, THOC3, ALYREF, DDX39B; budding yeast THO2, TEX1, YRA1, SUB2; Arabidopsis THO1, THO2, THO5, DWA1, THO7, TEX1, AT1G66260, AT5G02530, ALY4, AT5G59950, UAP56a, UAP56b.

Logical definition
K12878+K12879+K13174+K13175+K13176+K12880+K12881+K12812
